Fmr1os CTCF PMID:17921506
GO-CAM causal activity model. Organism: Homo sapiens.
Gene products: CTCF, FMR1, HGNC:39081

Activities:
1. sequence-specific DNA binding, enabled by CTCF [chromatin immunoprecipitation-PCR, electrophoretic mobility shift assay: PMID 17921506]
   input: HGNC:39081 [PMID 17921506]
Other statements:
- FMR1 (part of Nucleus) [direct assay: PMID 17921506]